Pathway: S-adenosyl-L-methionine biosynthesis
Organism: Chlorobaculum tepidum (strain ATCC 49652 / DSM 12025 / NBRC 103806 / TLS) (Chlorobium tepidum)

Class: Amino-acid biosynthesis

Sub-pathway: S-adenosyl-L-methionine from L-methionine
Step 1 of 1: S-adenosylmethionine synthase, gene metK (CT0722), UniProt Q8KEG7, EC 2.5.1.6
  L-methionine + ATP + H2O = S-adenosyl-L-methionine + phosphate + diphosphate [RHEA:21080]
  Cofactors: Mg(2+), K(+)
  Location: Cytoplasm
  Function: Catalyzes the formation of S-adenosylmethionine (AdoMet) from methionine and ATP. The overall synthetic reaction is composed of two sequential steps, AdoMet formation and the subsequent tripolyphosphate hydrolysis which occurs prior to release of AdoMet from the enzyme.
  Evidence for the pathway: by sequence model
